Automatic matches of the figure's words to Homo sapiens gene names (unchecked): EGFR, PTEN, GSK3B, HES1, DUSP1, CTNNB1
Automatic matches of the figure's words to Mus musculus gene names (unchecked): Egfr, Pten, Gsk3b, ras, Hes1, Dusp1, Ctnnb1

Caption: Cross-talk of EGFR/HER2 signaling with other pathways. Wnt/β-catenin, Notch and TNFα/IKK/NF-κB signaling pathway can cross-talk with the EGFR/HER2 pathway at various points and affect the sensitivity to EGFR/HER2 inhibitors. Notch target gene HES1 encodes a transcription repressor that can inhibit the expression of DUSP1 and PTEN, which are negative regulators for ERK and AKT, respectively. IKK activated by TNFα has several common targets with ERK and AKT, including FOXO3, TSC complex. In the Wnt/β-catenin pathway, GSK3β, a negative regulator of this pathway, is phosphorylated and inactivated by AKT and ERK. GSK3β can phosphorylate and induce β-TrCP-mediated degradation of RAS.
Paper: Signaling cross-talk in the resistance to HER family receptor targeted therapy. H. Yamaguchi, et al. Oncogene. ;33(9):1073-1081. PMC3874419, F4
Pathway figure: Cross-talk of EGFR/HER2 signaling with other pathways
